Organism: Homo sapiens

Regulation collected from pathway and interaction resources:
1. AR (Androgen receptor) regulates transcription of [this gene product] [HTRIdb; PMID 20610535]

Intercellular roles and location: intracellular

Target: SELENOF
Identifier: O60613
Protein name: Selenoprotein F